Organism: Coxiella burnetii (strain Dugway 5J108-111)

Member: tRNA-cytidine(32) 2-sulfurtransferase, gene ttcA (CBUD_1167), UniProt A9KE14, EC 2.8.1.-
  cytidine(32) in tRNA + S-sulfanyl-L-cysteinyl-[cysteine desulfurase] + AH2 + ATP => 2-thiocytidine(32) in tRNA + L-cysteinyl-[cysteine desulfurase] + A + AMP + diphosphate + H(+) [RHEA:57048]
  Cofactors: Mg(2+), [4Fe-4S] cluster
  Location: Cytoplasm
  Function: Catalyzes the ATP-dependent 2-thiolation of cytidine in position 32 of tRNA, to form 2-thiocytidine (s(2)C32). The sulfur atoms are provided by the cysteine/cysteine desulfurase (IscS) system.
  Evidence for the pathway: by sequence model

Pathway: tRNA modification in Coxiella burnetii (strain Dugway 5J108-111).
